Regulon: NrtR regulon
Species: Delftia acidovorans SPH-1
Database: RegPrecise 3
Biological process: NAD biosynthesis
Effector: Adenosine diphosphate ribose
Regulator family: NrtR
Regulator locus tag: Daci_5757
Regulog: NrtR - Comamonadaceae
Regulator type: Transcription factor
Regulation mode: repressor
Size: 3 genes in 2 operons
Method: comparative genomics reconstruction; positions are relative to the first gene's start codon

Regulated operons:
- nrtX-nrtY. Sites: TAAGTTGCACTATGCAACCCA at -58 (score 5.8); CGAGTTGTACAGAACAACTTA at -35 (score 6). Genes: nrtX (Daci_5758): NrtR-regulated hypothetical OrfX, Band 7 protein domain; nrtY (Daci_5759): NrtR-regulated hypothetical OrfY, PpnK-type ATP-NAD kinase domain.
- nrtR. Sites: TAAGTTGTTCTGTACAACTCG at -74 (score 5.7); TGGGTTGCATAGTGCAACTTA at -51 (score 6). Genes: nrtR (Daci_5757): Nudix-like transcriptional regulator NrtR.
